MNXR170474: reaction in the MetaNetX namespace

Reaction: (4Z,7Z,10Z,13Z,16Z,19Z)-docosahexaenoyl-CoA (MNXM1104405) + 1-octadecanoyl-sn-glycero-3-phosphate (MNXM734212) = 1-octadecanoyl-2-(4Z,7Z,10Z,13Z,16Z,19Z-docosahexaenoyl)-sn-glycero-3-phosphate (MNXM66653) + CoA (MNXM727276)
Mass and charge balanced.
Compounds:
- (4Z,7Z,10Z,13Z,16Z,19Z)-docosahexaenoyl-CoA (MNXM1104405; chebi:74298), C43H62N7O17P3S, charge -4, SMILES CC/C=C\C/C=C\C/C=C\C/C=C\C/C=C\C/C=C\CCC(=O)SCCNC(=O)CCNC(=O)[C@H](O)C(C)(C)COP(=O)([O-])OP(=O)([O-])OC[C@H]1O[C@@H](N2C=NC3=C2N=CN=C3N)[C@H](O)[C@@H]1OP(=O)([O-])[O-]
- 1-octadecanoyl-sn-glycero-3-phosphate (MNXM734212; chebi:74565), C21H41O7P, charge -2, SMILES CCCCCCCCCCCCCCCCCC(=O)OC[C@@H](O)COP(=O)([O-])[O-]
- 1-octadecanoyl-2-(4Z,7Z,10Z,13Z,16Z,19Z-docosahexaenoyl)-sn-glycero-3-phosphate (MNXM66653; chebi:77130), C43H71O8P, charge -2, SMILES CC/C=C\C/C=C\C/C=C\C/C=C\C/C=C\C/C=C\CCC(=O)O[C@H](COC(=O)CCCCCCCCCCCCCCCCC)COP(=O)([O-])[O-]
- CoA (MNXM727276; chebi:57287), C21H32N7O16P3S, charge -4, SMILES CC(C)(COP(=O)([O-])OP(=O)([O-])OC[C@H]1O[C@@H](N2C=NC3=C2N=CN=C3N)[C@H](O)[C@@H]1OP(=O)([O-])[O-])[C@@H](O)C(=O)NCCC(=O)NCCS

The same reaction in each source database:
- Rhea 55308: 1-octadecanoyl-sn-glycero-3-phosphate + (4Z,7Z,10Z,13Z,16Z,19Z)-docosahexaenoyl-CoA = 1-octadecanoyl-2-(4Z,7Z,10Z,13Z,16Z,19Z-docosahexaenoyl)-sn-glycero-3-phosphate + CoA
